Caption: Summary of differentially expressed genes (DEGs) involved in photosynthesis and tetrapyrrole synthesis pathway. Mapping and distribution of DEGs, involved in photosynthesis and tetrapyrrole synthesis pathway (TSP), in indica rice variety RP2068-18-3-5 (RP), challenged with the Asian rice gall midge biotype 1 (GMB1). (a) DEGs involved in light reaction of photosynthesis; (b) DEGs involved in Calvin cycle; (c) DEGs involved in TSP. Transcripts showing more than 2-fold change between infested (RP-I) and un-infested (RP-UI) tissues of the resistant host RP have been mapped. Transcripts significantly up- or down-regulated are indicated in blue or red, respectively. Grey circles represent genes whose expression did not change more than 2-fold. For detailed information on these transcripts refer Additional file : Table S4
Paper: Metabolic and transcriptomic changes induced in host during hypersensitive response mediated resistance in rice against the Asian rice gall midge. Ruchi Agarrwal, et al. Rice (N Y). 2016;9:5. PMC4759115, F2
Pathway figure: Summary of differentially expressed genes (DEGs) involved in photosynthesis and tetrapyrrole synthesis pathway
